Pathway: lipoprotein biosynthesis (N-acyl transfer)
Organism: Pseudomonas paraeruginosa (strain DSM 24068 / PA7) (Pseudomonas aeruginosa (strain PA7))

Class: Protein modification

Member: Apolipoprotein N-acyltransferase, gene lnt (PSPA7_1124), UniProt A6V0C5, EC 2.3.1.269
  N-terminal S-1,2-diacyl-sn-glyceryl-L-cysteinyl-[lipoprotein] + a glycerophospholipid = N-acyl-S-1,2-diacyl-sn-glyceryl-L-cysteinyl-[lipoprotein] + a 2-acyl-sn-glycero-3-phospholipid + H(+) [RHEA:48228]
  Location: Cell inner membrane; Multi-pass membrane protein
  Function: Catalyzes the phospholipid dependent N-acylation of the N-terminal cysteine of apolipoprotein, the last step in lipoprotein maturation.
  Evidence for the pathway: by sequence model
